Type: protein
Organism: Homo sapiens

Targets:
- [this protein] up-regulates the activity of A4/b1 integrin (complex). PMID 25786978
- [this protein] up-regulates the activity of A5/b1 integrin (complex). PMID 25786978
- [this protein] up-regulates the activity of A1/b1 integrin (complex) by binding. PMID 26387839
- [this protein] up-regulates the activity of A3/b1 integrin (complex) by binding. PMID 10906123, PMID 26387839
- [this protein] up-regulates the activity of A6/b4 integrin (complex) by binding. PMID 26387839
- [this protein] up-regulates the activity of Av/b3 integrin (complex) by binding. PMID 26387839
- [this protein] up-regulates the activity of Av/b5 integrin (complex) by binding. PMID 26387839
- [this protein] up-regulates the activity of a7/b1 integrin (complex) by binding. PMID 26387839

Regulator: TGFBI
Identifier: Q15582
Protein name: Transforming growth factor-beta-induced protein ig-h3